capsule polysaccharide biosynthesis locus of Bacteroides fragilis (PUL0505)

Experimentally studied polysaccharide utilization locus (dbCAN-PUL).
Substrate: capsule polysaccharide
Direction: biosynthesis
Organism: Bacteroides fragilis
Genome: CR626927.1, 3016479-3031060
Loci: BF2591-BF2604
Evidence: sequence homology analysis, microscopy
PMID: 20829291
CAZyme families: GT4,GT4,GT4,GT2,GT2
Paper: Twenty-eight divergent polysaccharide loci specifying within- and amongst-strain capsule diversity in three strains of Bacteroides fragilis. 20829291, Microbiology (Reading). 2010 Nov;156(Pt 11):3255-3269. doi: 10.1099/mic.0.042978-0. Epub 2010 Sep 9.

Comparison of the complete genome sequence of Bacteroides fragilis 638R, originally isolated in the USA, was made with two previously sequenced strains isolated in the UK (NCTC 9343) and Japan (YCH46). The presence of 10 loci containing genes associated with polysaccharide (PS) biosynthesis, each including a putative Wzx flippase and Wzy polymerase, was confirmed in all three strains, despite a lack of cross-reactivity between NCTC 9343 and 638R surface PS-specific antibodies by immunolabelling and microscopy. Genomic comparisons revealed an exceptional level of PS biosynthesis locus diversity. Of the 10 divergent PS-associated loci apparent in each strain, none is similar between NCTC 9343 and 638R. YCH46 shares one locus with NCTC 9343, confirmed by mAb labelling, and a second different locus with 638R, making a total of 28 divergent PS biosynthesis loci amongst the three strains. The lack of expression of the phase-variable large capsule (LC) in strain 638R, observed in NCTC 9343, is likely to be due to a point mutation that generates a stop codon within a putative initiating glycosyltransferase, necessary for the expression of the LC in NCTC 9343. Other major sequence differences were observed to arise from different numbers and variety of inserted extra-chromosomal elements, in particular prophages. Extensive horizontal gene transfer has occurred within these strains, despite the presence of a significant number of divergent DNA restriction and modification systems that act to prevent acquisition of foreign DNA. The level of amongst-strain diversity in PS biosynthesis loci is unprecedented.

Genes in order:

BF9343_2510, 1-954 (-): transporter, TC 9.B.146.1.7
BF9343_2511, 1072-1968 (-)
BF9343_2512, 1987-3018 (-): CAZyme, GT4
BF9343_2513, 2990-4132 (-): CAZyme, GT4
BF9343_2514, 4129-5226 (-): CAZyme, GT4
BF9343_2515, 5219-6445 (-)
BF9343_2516, 6480-7208 (-): CAZyme, GT2_Glycos_transf_2 + GT2
BF9343_2517, 7215-8561 (-)
BF9343_2518, 8585-9481 (-): CAZyme, GT2_Glycos_transf_2 + GT2
BF9343_2519 (rfbE), 9474-10493 (-)
BF9343_2520, 10501-11391 (-)
BF9343_2521, 11388-12467 (-)
BF9343_2522, 12472-13248 (-)
BF9343_2523, 13245-14582 (-)